MNXR179136: ornithine transacetylase

Reaction: N-acetyl-L-glutamate (MNXM1370620) + H(+) (MNXM1) + ornithine (MNXM741174) = L-glutamate (MNXM741173) + N(2)-acetyl-L-ornithine (MNXM817)
Mass and charge balanced.
Compounds:
- N-acetyl-L-glutamate (MNXM1370620; chebi:44337), C7H9NO5, charge -2, SMILES CC(=O)N[C@@H](CCC(=O)[O-])C(=O)[O-]
- H(+) (MNXM1; mnx:PROTON), H, charge 1, SMILES [H+]
- ornithine (MNXM741174; chebi:18257), C5H12N2O2, charge 0, SMILES NCCCC(N)C(=O)O
- L-glutamate (MNXM741173; chebi:29985), C5H8NO4, charge -1, SMILES [NH3+][C@@H](CCC(=O)[O-])C(=O)[O-]
- N(2)-acetyl-L-ornithine (MNXM817; chebi:57805), C7H14N2O3, charge 0, SMILES CC(=O)N[C@@H](CCC[NH3+])C(=O)[O-]

The same reaction in each source database:
- ModelSEED rxn30081 (ornithine transacetylase; Glutamate N-acetyltransferase; ORNTAC): L-Glutamate + N-Acetylornithine = N-Acetyl-L-glutamate + Ornithine
- ModelSEED rxn30108 (Glutamate N-acetyltransferase; ECM40_2; ornithine transacetylase): L-Glutamate + N-Acetylornithine = N-Acetyl-L-glutamate + Ornithine
